A KEGG ortholog group

Name of this ortholog: antagonist of SinR
KEGG ortholog K06372
Symbol: sinI

Genes in model organisms
* Bacillus subtilis subsp. subtilis 168: sinI
